Organism: Oryza sativa

Steps in order:

(1) 5-aminoimidazole ribonucleotide->hydroxymethylpyrimidine phosphate
Equation: AIR => hydroxymethylpyrimidine phosphate
Location: cytosol
Where:
  AIR = 5-amino-1-(5-phosphonato-beta-D-ribosyl)imidazol-3-ium
  hydroxymethylpyrimidine phosphate = 4-amino-2-methyl-5-phosphooxymethylpyrimidine
Followed by: step 3

(2) hydroxymethylpyrimidine kinase
Hydroxymethylpyrimidine is converted to hydroxymethylpyrimidine phosphate by enzymatic activity of an unknown gene product.
Equation: hydroxymethylpyrimidine + ATP => hydroxymethylpyrimidine phosphate + ADP
Location: cytosol
Where:
  hydroxymethylpyrimidine = 4-amino-5-hydroxymethyl-2-methylpyrimidine
Followed by: step 3

(3) phosphomethylpyrimidine kinase
Hydroxymethylpyrimidine phosphate is converted to 4-amino-5-hydroxymethyl-2-methylpyrimidine-pyrophosphate by enzymatic activity of phosphomethylpyrimidine kinase.
Equation: hydroxymethylpyrimidine phosphate + ATP => 4-amino-5-hydroxymethyl-2-methylpyrimidine-pyrophosphate + ADP
Location: cytosol
Catalyst: phosphomethylpyrimidine kinase/thiamin-phosphate pyrophosphorylase (LOC_OS12G09000.1) (Os12g0192500), phosphomethylpyrimidine kinase activity (EC 2.7.4.7)
Where:
  4-amino-5-hydroxymethyl-2-methylpyrimidine-pyrophosphate = 4-amino-2-methyl-5-diphosphooxymethylpyrimidine
Followed by: step 7

(4) 1-deoxy-D-xylulose-5-phosphate synthase
D-glyceraldehyde-3-phosphate is converted to 1-deoxy-D-xylulose 5-phosphate by enzymatic activity of 1-deoxy-D-xylulose-5-phosphate synthase.
Equation: D-glyceraldehyde-3-phosphate + PYR => 1-deoxy-D-xylulose 5-phosphate + CO2
Location: cytosol
Catalyst: 1-deoxy-D-xylulose-5-phosphate synthase, 1-deoxy-D-xylulose-5-phosphate synthase activity (EC 2.2.1.7)
Where:
  D-glyceraldehyde-3-phosphate = glyceraldehyde 3-phosphate
  PYR = pyruvate
  1-deoxy-D-xylulose-5-phosphate synthase = any of transketolase (LOC_OS05G33840.1) (CLA1), transketolase (LOC_OS07G09190.1) (Os07g0190000), transketolase (LOC_OS06G05100.1)
Followed by: step 5
Leads on, in another pathway, to: 1-deoxy-D-xylulose 5-phosphate+1-amino-propan-2-one-3-phosphate->pyridoxine-5'-phosphate+phosphate+H2O; 2-C-methyl-D-erythritol-4-phosphate+NADP+->1-deoxy-D-xylulose 5-phosphate+NADPH

(5) L-tyrosine+1-deoxy-D-xylulose 5-phosphate+a ThiS persulfide->a ThiF protein+4-methyl-5-(beta-hydroxyethyl)thiazole phosphate+4-hydroxybenzyl alcohol+C1 of tyrosine+a ThiS sulfur-carrier protein
Equation: 1-deoxy-D-xylulose 5-phosphate + a ThiS persulfide + L-Tyr => a ThiF protein + 4-methyl-5-(beta-hydroxyethyl)thiazole phosphate + 4-hydroxybenzyl alcohol + C1 of tyrosine + a ThiS sulfur-carrier protein
Location: cytosol
Where:
  L-Tyr = L-tyrosine zwitterion
  4-methyl-5-(beta-hydroxyethyl)thiazole phosphate = 4-methyl-5-(2-phosphonooxyethyl)thiazole
Followed by: step 7

(6) hydroxyethylthiazole kinase
4-methyl-5-(beta-hydroxyethyl)thiazole is converted to 4-methyl-5-(beta-hydroxyethyl)thiazole phosphate by enzymatic activity of an unknown gene product.
Equation: 4-methyl-5-(beta-hydroxyethyl)thiazole + ATP => 4-methyl-5-(beta-hydroxyethyl)thiazole phosphate + ADP
Location: cytosol
Where:
  4-methyl-5-(beta-hydroxyethyl)thiazole = 5-(2-hydroxyethyl)-4-methylthiazole
Followed by: step 7

(7) thiamine-phosphate diphosphorylase
4-amino-5-hydroxymethyl-2-methylpyrimidine-pyrophosphate and 4-methyl-5-(beta-hydroxyethyl)thiazole phosphate are combined to form thiamine-phosphate by enzymatic activity of thiamine-phosphate diphosphorylase.
Equation: 4-methyl-5-(beta-hydroxyethyl)thiazole phosphate + 4-amino-5-hydroxymethyl-2-methylpyrimidine-pyrophosphate => TMP + PPi
Location: cytosol
Catalyst: phosphomethylpyrimidine kinase/thiamin-phosphate pyrophosphorylase (LOC_OS12G09000.1) (Os12g0192500), thiamine-phosphate diphosphorylase activity (EC 2.5.1.3)
Where:
  TMP = thiamine(1+) monophosphate
Followed by: step 9

(8) thiamine kinase
Thiamin is converted to thiamine-phosphate by enzymatic activity of an unknown gene product.
Equation: ATP + THMN => TMP + ADP
Location: cytosol
Where:
  THMN = thiamine(1+)
Followed by: step 9

(9) thiamine-phosphate kinase
Thiamine-phosphate is converted to thiamine-diphosphate by enzymatic activity of an unknown gene product.
Equation: TMP + ATP => ThDP + ADP
Location: cytosol
Where:
  ThDP = thiamine(1+) diphosphate(3-)

Genes (4): CLA1, LOC_Os06g05100, Os07g0190000, Os12g0192500

Name of the pathway: Thiamine biosynthesis
Plant Reactome R-OSA-1119629; GO: thiamine biosynthetic process (GO:0009228)

Parent pathway: Cofactor biosyntheses

thiamine biosynthesis
Developed by Gramene.org